PRDM14: pathway-derived functional interactions
Reactome functional interaction network. Organism: Homo sapiens.

- PRDM14 is functionally linked, without direction, to [same complex, shared input] FOXP1, NANOG, POU5F1, SALL4, SMAD2, SMAD4, SOX2, ZSCAN10.
- PRDM14 is functionally linked, without direction, to [same reaction] EPAS1, NR5A1.